1-hydroxyethyl radical
organism not stated, Comparative Toxicogenomics Database, MeSH C065424

1-hydroxyethyl radical results in decreased activity of protein:
- CAT, GSR, SOD1 (PMID 10600175)

Interactions in context:
- 2-tert-butyl-4-methylphenol inhibits the reaction [1-hydroxyethyl radical results in decreased activity of CAT protein] (PMID 10600175)
- alpha-Tocopherol inhibits the reaction [1-hydroxyethyl radical results in decreased activity of CAT protein] (PMID 10600175)
- Ascorbic Acid inhibits the reaction [1-hydroxyethyl radical results in decreased activity of CAT protein] (PMID 10600175)
- Propyl Gallate inhibits the reaction [1-hydroxyethyl radical results in decreased activity of CAT protein] (PMID 10600175)
